PABPN1: innate immunity interactions
Curated in InnateDB. Organism: Homo sapiens.

BMI1 interacts with PABPN1 (physical association). coimmunoprecipitation, epithelial cell, prostate gland, PMID 24457600; affinity chromatography technology, PMID 24457600
SUZ12 interacts with PABPN1 (physical association). anti bait coimmunoprecipitation, epithelial cell, prostate gland, PMID 24457600; affinity chromatography technology, PMID 24457600